Histidyltryptophyldiketopiperazine <=> Dehydrohistidyltryptophyldiketopiperazine
KEGG reaction R12438

[Equation]
Histidyltryptophyldiketopiperazine <=> Dehydrohistidyltryptophyldiketopiperazine

[Compounds]
* Histidyltryptophyldiketopiperazine (C22162, C17H17N5O2)
* Dehydrohistidyltryptophyldiketopiperazine (C22164, C17H15N5O2)

[Substrate-product pairs]
* Histidyltryptophyldiketopiperazine / Dehydrohistidyltryptophyldiketopiperazine (RC03126)

[Pathways]
* Staurosporine biosynthesis (map00404)
* Biosynthesis of secondary metabolites (map01110)

[Enzymes]
* (EC 1.-.-.-)

[Orthologs]
* gliotoxin/aspirochlorine/mycotoxins biosynthesis cytochrome P450 monooxygenase (GLIC, ACLC, K21294)

[Comment]
* cytochrome P450 oxidoreductase
